SynGO synapse annotation of Rpl7
GO-CAM causal activity model. Organism: Mus musculus.
Rationale: The supplemental table S1 contains proteins identified in the PSD preparation (Synaptic junctional protein preparation). For proteins coming from datasets derived from PSD (detergent-resistant synaptic junctions) preparations without defined selection / enrichment of the pre- or postsynaptic compartment we cannot assign these proteins to excitatory and/or inhibitory nor to the presynapse or / and postsynapse without further information.. Experimental description: Briefly adult mouse brains (2-16 months, 20 animals, 10 g wet weight) were homogenized ... p. 915
Gene products: Rpl7

Annotated activities:
1. activity of Rpl7 [PMID 16452087]
   occurs in: synapse (part of brain) [PMID 16452087]